Coeloglossum viride var. bracteatum extract attenuates staurosporine induced neurotoxicity by restoring the FGF2-PI3K/Akt signaling axis and Dnmt3
Coeloglossum viride var. bracteatum extract attenuates staurosporine induced neurotoxicity by restoring the FGF2-PI3K/Akt signaling axis and Dnmt3. Zhe-Ping Cai, et al. Heliyon. 2021 Jul;7(7):e07503. PMC8353313, F6

Schematic representation of CE-mediated neuroprotection against STS-induced toxicity. STS inhibits protein kinases and induces apoptosis and severe cytotoxicity to neurons. CE restores expression of FGF2, maintains the activity of PI3K/Akt, Erk1/2 and PKCα/CaM pathway, and promotes cell survival. The PI3K/Akt signaling pathway plays a role in CE-mediated function, as inhibition of PI3K/Akt by LY294002 is known to abrogate CE activity. Meanwhile, the cleaved-Casp-3 associated apoptotic pathway activated by STS was significantly attenuated by CE. In addition, DNA do novo methyltransferase activity may be involved in CE-mediated regulation of gene expression and can be inhibited by the Dnmts inhibitor 5-AZ, suggesting that epigenetic regulation is involved in CE-mediated neuroprotection processes.

Candidate Homo sapiens genes, from OCR of the figure and alias matching: FGF2, CASP3, DNMT3A, DNMT3B, CP
